Ipragliflozin
KEGG drug group DG01248

## Class
* Antidiabetic agent
* DG02044  Hypoglycemic agent
* DG01794  SGLT2 inhibitor
* Metabolizing enzyme substrate
* DG02924  UGT substrate
* DG03190  UGT2B7 substrate

## Members
* D10196  Ipragliflozin (INN)
* D10200  Ipragliflozin L-proline (JAN)  <JP>

## Comment
* ATC code: A10BK05
